Relations of Homo sapiens LINC02873 in Comparative Toxicogenomics Database, through Pathway Commons

LINC02873 is affected by titanium dioxide [PMID 34973136].